The B9-Domain Protein Complex Diffusion Barrier for Ciliary Membrane Proteins (CB9DB) Family (TC 8.A.170)
============================================================

Transporter Classification Database family. Class 8: Accessory Factors Involved in Transport; subclass 8.A: Auxiliary transport proteins.

The B9-Domain Protein Complex Diffusion Barrier for Ciliary Membrane Proteins (CB9DB) Family Cilia in eukaryotes are plasma membrane protrusions that act as cellular antennae and propellers. To achieve their sensory and motile functions, cilia maintain protein and lipid compositions that are distinct from those of the cell body. The transition zone (TZ) is a specialized region located at the ciliary base, which functions as a barrier separating the interior and exterior of cilia. The TZ consissts of a number of transmembrane and soluble proteins. Meckel syndrome (MKS)1, B9 domain (B9D)1/MKS9, and B9D2/MKS10 are soluble TZ proteins that are encoded by causative genes of MKS and have a B9D in common. Okazaki et al. 2020 demonstrated the interaction mode of these B9D proteins to be MKS1-B9D2-B9D1 and demonstrated their interdependent localization to the TZ. Phenotypic analyses of MKS1-knockout (KO) and B9D2-KO cells show that the B9D proteins are involved in, although not essential for, normal cilia biogenesis. Rescue experiments of these KO cells showed that formation of the B9D protein complex is crucial for creating a diffusion barrier for ciliary membrane proteins. MKS1 interacts with meckelin (TMEM67; MKS3) which in turn interacts with Nesprin-2 (Q8WXH0; Dawe et al. 2009).